# furylfuramide isomerase
EC 5.2.1.6
Class: Isomerases > cis-trans-Isomerases > cis-trans Isomerases (only sub-subclass identified to date)
Systematic name: 2-(2-furyl)-3-(5-nitro-2-furyl)acrylamide cis-trans-isomerase

[Reaction]
- (E)-2-(2-furyl)-3-(5-nitro-2-furyl)acrylamide = (Z)-2-(2-furyl)-3-(5-nitro-2-furyl)acrylamide

[Reactions in KEGG]
- (E)-2-(2-Furyl)-3-(5-nitro-2-furyl)acrylamide <=> (Z)-2-(2-Furyl)-3-(5-nitro-2-furyl)acrylamide (R04538)

[Substrates]
- (E)-2-(2-furyl)-3-(5-nitro-2-furyl)acrylamide

[Products]
- (Z)-2-(2-furyl)-3-(5-nitro-2-furyl)acrylamide

[Comment]
- Requires NADH.

[History]
- EC 5.2.1.6 created 1978

[References]
- Tomoeda M and Kitamura R. A cis-trans isomerising activity of Escherichia coli. Isomerization from 2-(2-furyl)-3-cis-(5-nitro-2-furyl) acrylamide (furylfuramide) to its trans isomer. Biochim Biophys Acta 480:315-25 (1977) PMID:12827
